2-(4-amino-3-methylphenyl)-5-fluorobenzothiazole
Rattus norvegicus, Comparative Toxicogenomics Database, MeSH C425784

2-(4-amino-3-methylphenyl)-5-fluorobenzothiazole results in increased expression of mRNA:
- Cyp1a1 (PMID 19265716)

Interactions in context:
- 2-(4-amino-3-methylphenyl)-5-fluorobenzothiazole binds to and results in increased activity of AHR protein (PMID 19265716)
- 2-(4-amino-3-methylphenyl)-5-fluorobenzothiazole inhibits the reaction [Tetrachlorodibenzodioxin results in increased expression of CYP1A1 mRNA] (PMID 19265716)
